# Dlc1 (deleted in liver cancer 1)

Organism: Mus musculus
Source: PhosphoSitePlus regulatory sites

Modified sites with a known effect (5):
- S129 phosphorylation: KQDPIPGsPDNSRLQ | function: molecular association, regulation; phosphorylation | protein binding: Src (induced) | note: increases the efficiency of Src binding and Src-dependent phosphorylation of Y452 and Y702 | PMID 31308216
- S432 phosphorylation: KELKRRNsSSSLSSR | function: activity, induced; molecular association, regulation; activity, inhibited | process: carcinogenesis, inhibited; cell growth, inhibited; cytoskeletal reorganization; cell motility, inhibited | protein binding: tensin 2 (induced); DLC1 (induced) | note: Increased GAP activity further inhibiting RhoA activity | PMID 23511482
- Y452 phosphorylation: NVPGSILySSSGELA | function: molecular association, regulation | process: carcinogenesis, induced; cell growth, induced; apoptosis, inhibited | protein binding: tensin 1 iso1 (disrupted) | note: Rho-GAP activity | PMID 31308216
- S550 phosphorylation: DIPERRDsGVGASLT | function: activity, induced; molecular association, regulation; activity, inhibited; phosphorylation | process: carcinogenesis, inhibited; cell growth, inhibited; cytoskeletal reorganization; cell motility, inhibited | protein binding: tensin 2 (induced); DLC1 (induced) | note: Increased GAP activity further inhibiting RhoA activity; induces phosphorylation of S432 | PMID 23511482
- Y702 phosphorylation: SAEDNVNyEGQSAYD | domain RhoGAP | function: enzymatic activity, inhibited | process: carcinogenesis, induced; cell growth, induced; apoptosis, inhibited | note: Rho-GAP activity | PMID 31308216

Protein type: GAP; GAP, Rac/Rho; Tumor suppressor
UniProt: Q9R0Z9
